Organism: Homo sapiens
Source: HPMR, subsubclass

Members (7):
CYSLTR1, CYSLTR2, GPR135, GPR171, GPR183, GPR34, PTAFR

Category: Cysteinyl leukotriene/EBV-induced/platelet activating factor